Crosstalk between UPR and autophagy
Endoplasmic Reticulum Stress and Unfolded Protein Response in Breast Cancer: The Balance between Apoptosis and Autophagy and Its Role in Drug Resistance. Lorenza Sisinni, et al. Int J Mol Sci. 2019 Feb;20(4):857. PMC6412864, F2

Crosstalk between UPR and autophagy. The autophagic process involves a molecular crosstalk with UPR transducers: (i) PERK/eIF2α pathway induces the expression of autophagy-related genes through ATF4; and (ii) the activation of XBP1, downstream to IRE1, favors the recruitment of soluble LC3-I to the membranous structures, giving rise to the autophagosome, and to its transformation into LC3-II, the membrane-associated form of LC3-I. The autophagosome complex, conjugated with LC3-II, captures organelles or molecules destined for degradation and merges with lysosome-expressing integral membrane proteins, LAMPs (1,2,3), and this leads to the formation of the autolysosome complex.

Possible Homo sapiens genes, matched automatically to the figure's text: LAMP2, LAMP1, LAMP3, XBP1, EIF2A, ATF4
